Cartoon of mode of action of BNT162b2 in vivo
Mechanisms of innate and adaptive immunity to the Pfizer-BioNTech BNT162b2 vaccine. Chunfeng Li, et al. Nat Immunol. ;23(4):543-555. PMC8989677, F8

a. At 6 hrs-7 days post-BNT162b2 prime, DCs and macrophages in dLNs take up the vaccine and express spike proteins. These innate cells are highly activated and produce cytokines, including IL-6, IFNα, IFNγ, MCP1, and MIP1b. In this process, the MDA5-IFNAR1 signaling pathway is essential for IFNα production and innate cell activation. b, At days 7 to 21, strong GC B and TFH responses are induced in B cell follicle. CD8 T cell response is increased mildly in both spleen and lung tissue. c, At days 1 to 3 days post-boost, much more IFNγ is produced by NK, CD4, and CD8 T cells, contributing to the enhanced innate cell activation after boost. d, At 21 days post-boost, the antibody response, CD4, and CD8 T cell responses increase significantly. The MDA5-IFNAR1 signaling pathway is essential for CD8 T cell response in both spleen and lung tissue.

Automatic matches of the figure's words to Homo sapiens gene names (unchecked): PDC, IFNAR1, IFNAR2, IFNG, TLR2, RIPK3, GC, CD4
Automatic matches of the figure's words to Mus musculus gene names (unchecked): Pdc, Ifnar1, Ifnar2, Ifna, Ifng, Tlr2, Ripk3, 106821731, Gc, Cd4
